MNXR181260: alcohol dehydrogenase [NAD(P)+]

Reaction: H(+) + NADPH + (11R)-dihydroartemisinic aldehyde = (5S,9S,10S)-drim-7-en-11-ol + NADP(+)
Mass and charge balanced.
EC numbers: 1.1.1.71 (alcohol dehydrogenase [NAD(P)(+)])

The same reaction in each source database:
- ModelSEED rxn35924 (alcohol dehydrogenase [NAD(P)+]; ALCOHOL-DEHYDROGENASE-NADP+-RXN.c.metaexp.CPD-12875_CPD-7558_NADP_NADPH; alcohol dehydrogenase [NAD(P)]; alcohol:NAD(P)+ oxidoreductase; aldehyde reductase (NADPH/NADH); retinal reductase): NADP + Drimenol = NADPH + H+ + (11R)-dihydroartemisinic aldehyde
